DPYSL3
Organism: Homo sapiens
Identifier: Q14195
Protein name: Dihydropyrimidinase-related protein 3

Regulation collected from pathway and interaction resources:
1. DYRK2 (Dual specificity tyrosine-phosphorylation-regulated kinase 2) activates DPYSL3 [HPRD, PhosphoNetworks, PhosphoSite, REACH, SIGNOR, Sparser, dbPTM, iPTMnet, phosphoELM; PMID 16611631, 24914979, 32655376, 17081983]
2. CDK5 (Cyclin-dependent kinase 5) activates DPYSL3 [HPRD, PhosphoSite, REACH, SIGNOR, Sparser, iPTMnet, phosphoELM; PMID 16611631, 32655376, 33893293]
3. GSK3B (Glycogen synthase kinase-3 beta) activates (majority of sources) or inhibits DPYSL3 [HPRD, PhosphoNetworks, PhosphoSite, Reactome, SIGNOR, iPTMnet, phosphoELM; PMID 16611631]
4. Signalling regulators without a cited paper, each acts on DPYSL3: CDK2 [HPRD, PhosphoSite, iPTMnet, phosphoELM]
5. AR (Androgen receptor) regulates transcription of DPYSL3 [HTRIdb; PMID 20610535]
6. Small molecules without a cited paper, each acts on DPYSL3: 53235510, 67462786, 71621331, 86705695 [CancerDrugsDB]
7. Phosphorylation at Thr509 by DYRK2 [PhosphoNetworks, SIGNOR; PMID 16611631]; CDK5 [SIGNOR; PMID 16611631]; GSK3B [PhosphoSite, Reactome, SIGNOR; PMID 16611631]
8. Phosphorylation at Thr514 by DYRK2 [SIGNOR; PMID 16611631]; CDK5 [SIGNOR; PMID 16611631]; GSK3B [PhosphoNetworks, PhosphoSite, Reactome, SIGNOR; PMID 16611631]
9. Phosphorylation at Ser518 by DYRK2 [SIGNOR; PMID 16611631]; CDK5 [SIGNOR; PMID 16611631]; GSK3B [PhosphoNetworks, PhosphoSite, Reactome, SIGNOR; PMID 16611631]
10. Phosphorylation at Ser522 by DYRK2 [PhosphoNetworks, PhosphoSite, REACH, Sparser, dbPTM; PMID 16611631, 24914979, 32655376, 17081983]; CDK5 [PhosphoSite, REACH, Sparser; PMID 16611631, 32655376, 33893293]; GSK3B [SIGNOR; PMID 16611631]
11. Phosphorylation at Thr621 by CDK2 [PhosphoSite]
12. Phosphorylation at Thr622 by CDK2 [HPRD, PhosphoSite]
13. Phosphorylation at Thr623 by GSK3B [HPRD, PhosphoSite, phosphoELM]; CDK2 [HPRD, PhosphoSite, phosphoELM]
14. Phosphorylation at Thr628 by GSK3B [HPRD, PhosphoSite, phosphoELM]
15. Phosphorylation at Ser632 by GSK3B [HPRD, PhosphoSite, phosphoELM]
16. Phosphorylation at Ser636 by DYRK2 [HPRD, PhosphoSite, phosphoELM]; CDK5 [HPRD, PhosphoSite, phosphoELM]
17. Binding partners, no direction known: CRMP1 [HINT, HuRI, IntAct; PMID 33961781, 25416956, 32296183]; DPYSL2 [HINT, HuRI, IntAct; PMID 33961781, 25416956, 29892012, 31515488, 32296183]; DPYSL5 [HINT, HPRD, HuRI; PMID 33961781, 10956643]

Intercellular roles and location: ecm, extracellular, intracellular